PARD6A (par-6 partitioning defective 6 homolog alpha (C. elegans))
Signalling relations curated in SPIKE. Organism: Homo sapiens.

Member of: PARD6 (family)
Upstream: TGFBR2 activates (+) PARD6A by phosphorylation [Ozdamar 2005, PMID 15761148]
Interacts with: PNMA1 (IP) [PMID 14676191]; DVL1 [PMID 19379695]; PARD6B (Y2H) [PMID 17145710]; CDH5 (IP) [PMID 17057644]; RAC1 (IP) [PMID 11260256, 16189514]; PRKCZ (IP) [PMID 11260256, 16189514]; PRKCI (IP) [PMID 11257119, 16189514]; PLCB3 (IP) [PMID 15782111]; YWHAZ (Y2H) [PMID 17145710]; YWHAH (Y2H) [PMID 14676191, 17145710]; SMURF1 [PMID 15761148]; PATJ [PMID 17057644]; PARD3 (IP) [PMID 11257119, 16189514, 17057644]; CDC42 (IP) [PMID 16189514]; TGFBR1 [PMID 15761148]; TCP10L3 (Y2H) [PMID 10934474, 17145710]; MARK4 (Y2H) [PMID 17145710]